Regulon: PyrR regulon
Species: Lactobacillus helveticus DPC 4571
Database: RegPrecise 3
Biological process: Pyrimidine metabolism
Effector: PyrR
Regulator family: RF00515
Regulog: PyrR - Lactobacillaceae
Regulator type: RNA regulatory element
Size: 9 genes in 4 operons
Method: comparative genomics reconstruction; positions are relative to the first gene's start codon

Regulated operons:
Operon pyrR
  Element: AATGTCCTTTAAAAT... at -124 (score 56.5)
  pyrR (lhv_1447): Uracil phosphoribosyltransferase (EC 2.4.2.9) / Pyrimidine operon regulatory protein PyrR
Operon pyrF-pyrE
  Element: CAAACTTTAAACGGT... at -118 (score 26.3)
  pyrF (lhv_2938): Orotidine 5'-phosphate decarboxylase (EC 4.1.1.23)
  pyrE (lhv_1451): Orotate phosphoribosyltransferase (EC 2.4.2.10)
Operon pyrR-pyrP
  Element: GATGCCCTTTAAAGT... at -142 (score 56.7)
  pyrR (lhv_0582): Uracil phosphoribosyltransferase (EC 2.4.2.9) / Pyrimidine operon regulatory protein PyrR
  pyrP (lhv_0581): Xanthine/uracil permease
Operon pyrB-pyrC-carA-carB
  Element: ATCAACCATTTAATT... at -125 (score 46.8)
  pyrB (lhv_1446): Aspartate carbamoyltransferase (EC 2.1.3.2)
  pyrC (lhv_1445): Dihydroorotase (EC 3.5.2.3)
  carA (lhv_1444): Carbamoyl-phosphate synthase small chain (EC 6.3.5.5)
  carB (lhv_1443): Carbamoyl-phosphate synthase large chain (EC 6.3.5.5)
